Curated chemical-gene interactions, Comparative Toxicogenomics Database
Organism: organism not stated

Interactions in context:
- the compound binds to and results in decreased activity of OPRM1 protein (PMID 11413242)
- [the compound binds to and results in decreased activity of OPRM1 protein] which affects the localization of Guanosine 5'-O-(3-Thiotriphosphate) (PMID 11413242)

Compound: nalmefene (MeSH C038981)
